# HHIP
Type: protein
Organism: Homo sapiens
Identifier: Q96QV1
Protein name: Hedgehog-interacting protein

Targets:
1. HHIP down-regulates the activity of IHH by binding. PMID 10050855
2. HHIP down-regulates the activity of SHH by binding. PMID 10050855